Microglial responses in Alzheimer’s Disease
Advances in proteomic phenotyping of microglia in neurodegeneration. Sydney Sunna, et al. Proteomics. ;23(13-14):e2200183-e2200183. PMC10528430, F1

Several genetic risk loci for AD (TREM2, CD33, CSF1R, CR1, APOE) encode proteins involved in signaling cascades that support broad phenotypic shifts in motility, metabolism, phagocytosis, proliferation, cytokine production, exosome production and release, and apoptosis. Microglia use complement signaling to identify both healthy and dead neurons for degradation. Microglia can use signaling cascades to detect and recruit to pathological proteins including TAU and Aβ. For example, fractalkine signaling (via fractalkine receptor CX3CR1) allows microglia to detect and phagocytose Tau [,,]. Microglial interactions with Aβ plaques are distinct, where microglia actively surround Aβ plaques and interact with them via mechanisms involving APOE, TREM2 and its receptor. This receptor is responsible for the TREM2-dependent signaling pathway which results in activation of SYK and ERK [,]. ERK then crosses the nucleus to allow for transcription of key inflammatory signaling molecules such as STAT1. Whereas activation of the mTOR pathway leads to further phagocytosis and cell proliferation. TAU and Aβ can also directly interact with each other, where tau tangles can act as a seed for Aβ plaque accumulation and Aβ can promote the phosphorylation of tau necessary for tau fibrillization. Cross-talk between microglia and astrocytes is largely responsible for activation of the TLR4 and IL1R on both cell types which can shift astrocytes and microglia toward more proinflammatory cytokine release []. Proteomic studies evidence an increase in CASP1 as well as IL-1β indicating formation and activation of the NLRP3 inflammasome which cleaves proIL-1β and proIL-18 prior to release from microglia. These signaling events also result in increased production and release of exosomes that contain key signaling proteins like TNF, and other cargo. This corresponds with metabolic reprograming in microglia, where there is an increased movement of glucose to glycolysis but a reduction in mitochondrial activity, which is in turn sustains ATP production and calcium-dependent mechanisms necessary for DAM function. Aβ and other neuropathologies also transform microglia from homeostatic and disease-associated microglia (DAM) states, and key markers of these states also shown below. [,]

Text mining of the figure suggests these Homo sapiens genes: TNF, TLR4, CSF1R, CD33, CX3CR1, CST3, P2RY13, P2RY12, TMEM119, CASP1, IL33, APOE, CR1, TREM2, LDHB, PKM, SYK, STAT1, STAT3, PAX6, ATP1A3, NDUFA9, MTOR, C3, TLR2, ITGAX, CST7, LPL, CD74
